# taxadiene 5alpha-hydroxylase
EC 1.14.14.176
Class: Oxidoreductases > Acting on paired donors, with incorporation or reduction of molecular oxygen > With reduced flavin or flavoprotein as one donor, and incorporation of one atom of oxygen into the other donor
Systematic name: taxa-4,11-diene,[reduced NADPH---hemoprotein reductase]:oxygen oxidoreductase (5alpha-hydroxylating)

Reaction
- taxa-4,11-diene + [reduced NADPH---hemoprotein reductase] + O2 = taxa-4(20),11-dien-5alpha-ol + [oxidized NADPH---hemoprotein reductase] + H2O

Reactions in KEGG
- Taxa-4(5),11(12)-diene + [Reduced NADPH---hemoprotein reductase] + Oxygen <=> Taxa-4(20),11(12)-dien-5alpha-ol + [Oxidized NADPH---hemoprotein reductase] + H2O (R06306)

Substrates
- taxa-4,11-diene; [reduced NADPH---hemoprotein reductase]; O2

Products
- taxa-4(20),11-dien-5alpha-ol; [oxidized NADPH---hemoprotein reductase]; H2O

Pathways
- Diterpenoid biosynthesis (map00904)
- Metabolic pathways (map01100)
- Biosynthesis of secondary metabolites (map01110)

Comment
- This microsomal cytochrome-P-450 (heme-thiolate) enzyme is involved in the biosynthesis of the diterpenoid antineoplastic drug taxol (paclitaxel). The reaction includes rearrangement of the 4(5)-double bond to a 4(20)-double bond, possibly through allylic oxidation.

Orthologs
- taxadiene 5alpha-hydroxylase (K14039)

History
- EC 1.14.14.176 created 2002 as 1.14.99.37, transferred 2020 to EC 1.14.14.176

References
- Hefner J et al. Cytochrome P450-catalyzed hydroxylation of taxa-4(5),11(12)-diene to taxa-4(20),11(12)-dien-5alpha-ol: the first oxygenation step in taxol biosynthesis. Chem Biol 3:479-89 (1996) PMID:8807878
